Relations of Homo sapiens ARG1 in KEGG, through Pathway Commons
Pathway Commons derived these pairs by rule from the database's reactions. Any PMIDs belong to those reactions, and may not test the pair.

ARG1 catalyses a step that precedes the step catalysed by RARS1; RARS2.